EC 5.3.99.4: prostaglandin-I synthase

Reaction catalysed:
- prostaglandin H2 = prostaglandin I2
Other names: PGI2 synthase; PGI2 synthetase; prostacyclin synthase
Comments:
- Converts prostaglandin H2 into prostaglandin I2 (prostacyclin).
Class: Isomerases (EC 5.-.-.-) > Intramolecular oxidoreductases (EC 5.3.-.-) > Other intramolecular oxidoreductases (EC 5.3.99.-)
Rhea reactions: prostaglandin H2 = prostaglandin I2 (RHEA:23580)
Cofactors recorded on its proteins: heme (5)

Swiss-Prot proteins (5 in 5 organisms):
- Bos taurus (Bovine): PTGIS (Q29626)
- Danio rerio (Zebrafish) (Brachydanio rerio): ptgis (F1RE08)
- Homo sapiens (Human): PTGIS (Q16647)
- Mus musculus (Mouse): Ptgis (O35074)
- Rattus norvegicus (Rat): Ptgis (Q62969)
